Organism: Pseudomonas aeruginosa PAO1
Location: Cytoplasmic
Specific function: cyclic-di-GMP binding

Gene Ontology:
Function: cyclic-di-GMP binding

Protein: hypothetical protein (PA2989)